Pathway figure: Gene Expression Profiles of Human Mesenchymal Stromal Cells Derived from Wharton’s Jelly and Amniotic Membrane before and after Osteo-Induction Using NanoString Platform
Paper: Gene Expression Profiles of Human Mesenchymal Stromal Cells Derived from Wharton’s Jelly and Amniotic Membrane before and after Osteo-Induction Using NanoString Platform. Vun Vun Hiew, et al. Curr Issues Mol Biol. 2022 Sep;44(9):4240-4254. PMC9497674, F9
Candidate Homo sapiens genes, from OCR of the figure and alias matching: DLL3, DLL4, ADAM17, DTX3, MAML1, MAML2, EP300, NOTCH2, RBPJ, LFNG, NUMB, NUMBL, PSENEN, PSEN2, PSEN1, NCSTN, HDAC1, HDAC2, CTBP1, CTBP2, NCOR2, FOSL1, CIRSR, DTX4, KAT2B, NOTCH3, CCNA2, HES1
Candidate Mus musculus genes, from OCR of the figure and alias matching: Dll3, Dll4, Adam17, Dtx3, Maml1, Maml2, Ep300, Notch2, Rbpj, Lfng, Numb, Numbl, Psenen, Psen2, Psen1, Ncstn, Hdac1, Hdac2, Ctbp1, Ctbp2, Ncor2, Fosl1, Cirsr, Dtx4, Kat2b, Notch3, Ccna2, Hes1

Caption: Notch signalling pathway in (A) AM-MSCs and (B) WJ-MSCs after osteogenic induction. Symbol ↑, ↓ and ׀˗˗˗ represent upregulation, downregulation and inhibition, respectively. NICD: Notch intracellular domain.
